Curated chemical-gene interactions, Comparative Toxicogenomics Database
Organism: organism not stated

Interactions in context:
- the compound binds to and results in increased activity of SSTR2 protein (PMID 16650579)

Compound: SCR007 (MeSH C513571)
